RAD50 (SGD:S000005194)
Organism: Saccharomyces cerevisiae S288C
Type: Gene Ontology causal activity model

Annotated activities:
- RAD50 has AMP kinase activity [PMID 17349953]
- RAD50 has ATP hydrolysis activity [PMID 15546877]
- RAD50 has G-quadruplex DNA binding [PMID 17698079]
- RAD50 has double-stranded DNA binding [PMID 8367302]
- RAD50 has double-stranded telomeric DNA binding [PMID 17698079]
- RAD50 acts in telomere maintenance [PMID 17349953]
- RAD50 acts in base-excision repair [PMID 20040573]
- RAD50 acts in mitochondrial double-strand break repair via homologous recombination [PMID 22214610]
- RAD50 acts in double-strand break repair via nonhomologous end joining [PMID 12399380]
- RAD50 acts in telomere maintenance via recombination [PMID 11238918]
- RAD50 acts in meiotic cell cycle [PMID 17349953]
- RAD50 acts in maintenance of DNA trinucleotide repeats [PMID 27173583]
- RAD50 acts in homologous chromosome pairing at meiosis [PMID 8207053]
- RAD50 has single-stranded telomeric DNA binding [PMID 17698079]
- RAD50 has telomeric repeat DNA binding [PMID 15721260]
- RAD50 has zinc ion binding [PMID 30358795]
Other statements:
- RAD50 (located in mitochondrion) [PMID 14576278]
- RAD50 (located in nucleus) [PMID 22842922]
- RAD50 (part of Mre11 complex) [PMID 9845372]